Target: ZNF449
Organism: Homo sapiens
Identifier: Q6P9G9
Protein name: Zinc finger protein 449

Regulation collected from pathway and interaction resources:
1. Binding partners, no direction known: SCAND1 [HuRI, IntAct; PMID 25416956, 32296183]

Intercellular roles and location: intracellular